2-(3,4-dimethoxybenzyl)-7-(1-(1-hydroxyethyl)-4-phenylbutyl)-5-methylimidazo(5,1-f)(1,2,4)triazin-4 (3H)-one
Mus musculus, Comparative Toxicogenomics Database, MeSH C539142

2-(3,4-dimethoxybenzyl)-7-(1-(1-hydroxyethyl)-4-phenylbutyl)-5-methylimidazo(5,1-f)(1,2,4)triazin-4 (3H)-one results in increased phosphorylation of protein:
- Creb1, Vasp (PMID 26525565)

2-(3,4-dimethoxybenzyl)-7-(1-(1-hydroxyethyl)-4-phenylbutyl)-5-methylimidazo(5,1-f)(1,2,4)triazin-4 (3H)-one results in increased expression of protein:
- Slc26a4 (PMID 22811483)

Interactions in context:
- 2-(3,4-dimethoxybenzyl)-7-(1-(1-hydroxyethyl)-4-phenylbutyl)-5-methylimidazo(5,1-f)(1,2,4)triazin-4 (3H)-one inhibits the reaction [Corticosterone results in decreased expression of BDNF protein] (PMID 22850435)
- KT 5823 inhibits the reaction [2-(3,4-dimethoxybenzyl)-7-(1-(1-hydroxyethyl)-4-phenylbutyl)-5-methylimidazo(5,1-f)(1,2,4)triazin-4 (3H)-one inhibits the reaction [Corticosterone results in decreased expression of BDNF protein]] (PMID 22850435)
- 2-(3,4-dimethoxybenzyl)-7-(1-(1-hydroxyethyl)-4-phenylbutyl)-5-methylimidazo(5,1-f)(1,2,4)triazin-4 (3H)-one inhibits the reaction [Corticosterone results in decreased expression of CREBBP protein] (PMID 22850435)
- KT 5823 inhibits the reaction [2-(3,4-dimethoxybenzyl)-7-(1-(1-hydroxyethyl)-4-phenylbutyl)-5-methylimidazo(5,1-f)(1,2,4)triazin-4 (3H)-one inhibits the reaction [Corticosterone results in decreased expression of CREBBP protein]] (PMID 22850435)
- 2-(3,4-dimethoxybenzyl)-7-(1-(1-hydroxyethyl)-4-phenylbutyl)-5-methylimidazo(5,1-f)(1,2,4)triazin-4 (3H)-one inhibits the reaction [Corticosterone results in increased phosphorylation of MAPK1 protein] (PMID 22850435)
- KT 5823 inhibits the reaction [2-(3,4-dimethoxybenzyl)-7-(1-(1-hydroxyethyl)-4-phenylbutyl)-5-methylimidazo(5,1-f)(1,2,4)triazin-4 (3H)-one inhibits the reaction [Corticosterone results in increased phosphorylation of MAPK1 protein]] (PMID 22850435)
- 2-(3,4-dimethoxybenzyl)-7-(1-(1-hydroxyethyl)-4-phenylbutyl)-5-methylimidazo(5,1-f)(1,2,4)triazin-4 (3H)-one inhibits the reaction [Corticosterone results in increased phosphorylation of MAPK3 protein] (PMID 22850435)
- KT 5823 inhibits the reaction [2-(3,4-dimethoxybenzyl)-7-(1-(1-hydroxyethyl)-4-phenylbutyl)-5-methylimidazo(5,1-f)(1,2,4)triazin-4 (3H)-one inhibits the reaction [Corticosterone results in increased phosphorylation of MAPK3 protein]] (PMID 22850435)

Effects on cell and tissue processes:
- 2-(3,4-dimethoxybenzyl)-7-(1-(1-hydroxyethyl)-4-phenylbutyl)-5-methylimidazo(5,1-f)(1,2,4)triazin-4 (3H)-one promotes the reaction [Isoproterenol results in increased calcium ion transport], in Heart, Muscle Cells (PMID 20107996)
- [Oxygen deficiency co-treated with 2-(3,4-dimethoxybenzyl)-7-(1-(1-hydroxyethyl)-4-phenylbutyl)-5-methylimidazo(5,1-f)(1,2,4)triazin-4 (3H)-one co-treated with treprostinil] results in increased cAMP biosynthetic process, in Plasma (PMID 24899690)
- 2-(3,4-dimethoxybenzyl)-7-(1-(1-hydroxyethyl)-4-phenylbutyl)-5-methylimidazo(5,1-f)(1,2,4)triazin-4 (3H)-one inhibits the reaction [Bleomycin results in increased cardiac muscle hypertrophy], in Heart Ventricles (PMID 24899690)
- 2-(3,4-dimethoxybenzyl)-7-(1-(1-hydroxyethyl)-4-phenylbutyl)-5-methylimidazo(5,1-f)(1,2,4)triazin-4 (3H)-one inhibits the reaction [Oxygen deficiency results in increased cardiac muscle hypertrophy], in Heart Ventricles (PMID 24899690)
- 2-(3,4-dimethoxybenzyl)-7-(1-(1-hydroxyethyl)-4-phenylbutyl)-5-methylimidazo(5,1-f)(1,2,4)triazin-4 (3H)-one results in decreased cardiac muscle hypertrophy, in Heart Ventricles (PMID 24899690)
- NPR1 protein affects the reaction [2-(3,4-dimethoxybenzyl)-7-(1-(1-hydroxyethyl)-4-phenylbutyl)-5-methylimidazo(5,1-f)(1,2,4)triazin-4 (3H)-one results in decreased cardiac muscle hypertrophy], in Heart Ventricles (PMID 24899690)
- [racecadotril co-treated with 2-(3,4-dimethoxybenzyl)-7-(1-(1-hydroxyethyl)-4-phenylbutyl)-5-methylimidazo(5,1-f)(1,2,4)triazin-4 (3H)-one] inhibits the reaction [Oxygen deficiency results in increased cardiac muscle hypertrophy], in Heart Ventricles (PMID 24899690)
- 2-(3,4-dimethoxybenzyl)-7-(1-(1-hydroxyethyl)-4-phenylbutyl)-5-methylimidazo(5,1-f)(1,2,4)triazin-4 (3H)-one inhibits the reaction [Corticosterone results in decreased cell population proliferation], in Hippocampus, Cell Line (PMID 22850435)
- KT 5823 inhibits the reaction [2-(3,4-dimethoxybenzyl)-7-(1-(1-hydroxyethyl)-4-phenylbutyl)-5-methylimidazo(5,1-f)(1,2,4)triazin-4 (3H)-one inhibits the reaction [Corticosterone results in decreased cell population proliferation]], in Hippocampus, Cell Line (PMID 22850435)
- 2-(3,4-dimethoxybenzyl)-7-(1-(1-hydroxyethyl)-4-phenylbutyl)-5-methylimidazo(5,1-f)(1,2,4)triazin-4 (3H)-one affects cGMP biosynthetic process, in Thalamus, Ventral Thalamic Nuclei (PMID 17561940)
- 2-(3,4-dimethoxybenzyl)-7-(1-(1-hydroxyethyl)-4-phenylbutyl)-5-methylimidazo(5,1-f)(1,2,4)triazin-4 (3H)-one inhibits the reaction [Corticosterone results in decreased cGMP biosynthetic process], in Hippocampus, Cell Line (PMID 22850435)
- [Oxygen deficiency co-treated with 2-(3,4-dimethoxybenzyl)-7-(1-(1-hydroxyethyl)-4-phenylbutyl)-5-methylimidazo(5,1-f)(1,2,4)triazin-4 (3H)-one co-treated with racecadotril] results in increased cGMP biosynthetic process, in Plasma (PMID 24899690)
- 1H-(1,2,4)oxadiazolo(4,3-a)quinoxalin-1-one inhibits the reaction [2-(3,4-dimethoxybenzyl)-7-(1-(1-hydroxyethyl)-4-phenylbutyl)-5-methylimidazo(5,1-f)(1,2,4)triazin-4 (3H)-one results in increased memory] (PMID 26525565)
- 2-(3,4-dimethoxybenzyl)-7-(1-(1-hydroxyethyl)-4-phenylbutyl)-5-methylimidazo(5,1-f)(1,2,4)triazin-4 (3H)-one results in increased memory (PMID 26525565)
- KT 5823 inhibits the reaction [2-(3,4-dimethoxybenzyl)-7-(1-(1-hydroxyethyl)-4-phenylbutyl)-5-methylimidazo(5,1-f)(1,2,4)triazin-4 (3H)-one results in increased memory] (PMID 26525565)
- 2-(3,4-dimethoxybenzyl)-7-(1-(1-hydroxyethyl)-4-phenylbutyl)-5-methylimidazo(5,1-f)(1,2,4)triazin-4 (3H)-one promotes the reaction [Isoproterenol results in increased striated muscle contraction], in Heart, Muscle Cells (PMID 20107996)
- Sildenafil Citrate inhibits the reaction [2-(3,4-dimethoxybenzyl)-7-(1-(1-hydroxyethyl)-4-phenylbutyl)-5-methylimidazo(5,1-f)(1,2,4)triazin-4 (3H)-one promotes the reaction [Isoproterenol results in increased striated muscle contraction]], in Heart, Muscle Cells (PMID 20107996)
